CDK4 and CDK6 pathway in cancer
Targeting cyclin-dependent kinases 4 and 6 in cancer. Shom Goel, et al. Nat Rev Cancer. ;22(6):356-372. PMC9149100, F1

a, Hypophosphorylated RB binds to and represses E2F family transcription factors (1). Negative regulation of cyclin-dependent kinase 4 (CDK4) and CDK6 (CDK4/6) activity is mediated primarily by the INK4 family of cell cycle inhibitors (INK4B (p15; encoded by cyclin-dependent kinase inhibitor 2B (CDKN2B)), INK4A (p16; encoded by CDKN2A), INK4C (p18), and INK4D (p19)), which bind to monomeric CDK4 and CDK6 to form inactive binary complexes (2). Mitogen or growth factor stimulation drives cyclin D up-regulation, leading to CDK4/6 activation (3). RB phosphorylation by cyclin D–CDK4/6 complexes promotes dissociation of RB–E2F binding (4). This in turn allows for E2F-mediated expression of genes required for cell cycle progression (5), which leads to progression through G1 phase and into S-phase. RB phosphorylation by cyclin E–CDK2 and cyclin A–CDK2 complexes (6) also promotes RB–E2F dissociation to drive progression into S phase. On the other hand, WAF1 and KIP family proteins, such as p21 (WAF1), p27 (KIP1) and p57 (KIP2), inhibit CDK2 and are important for inducing cell cycle arrest (7). Of note, p21 and p27 (p21/p27) have been shown to inhibit CDK4/6 activity in some instances and in other instances to stabilize cyclin D–CDK4/6 and thereby form an active trimeric holoenzyme. b, Major mechanisms responsible for dysregulated CDK4/6 activity in cancer include genomic alterations as well as activation of upstream signalling pathways that may up-regulate this pathway at the transcriptional, translational and post-translational levels. AR, androgen receptor; CCN, cyclin; ER, oestrogen receptor; mTORC1, mTOR complex 1.

Text mining of the figure suggests these Homo sapiens genes: CDK4, CDK6, CTNNB1, CCND1, CDKN2B, AR, CDK2, CDC25A, TOP2A
